Relations of Homo sapiens MEP1A in Comparative Toxicogenomics Database, through Pathway Commons
Gene-to-gene relations here were derived automatically, often by joining two papers through a shared chemical. They need not mean that one gene acts on the other.

MEP1A is affected by Arsenic [PMID 36861143]; Arsenic Trioxide [PMID 20458559]; CGP 52608 [PMID 28238834]; L-ascorbic acid [PMID 17639512]; N(alpha)-methyl-L-tryptophan [PMID 31054353]; S-(1,2-dichlorovinyl)-L-cysteine [PMID 35811015]; benzo[a]pyrene [PMID 27901495]; bisphenol A [PMID 31601247]; carbamazepine [PMID 25979313]; copper(II) sulfate [PMID 19549813]; cyclosporin A [PMID 25562108]; fulvestrant [PMID 31601247]; lipopolysaccharide [PMID 35811015]; quercetin [PMID 17639512]; sodium arsenite [PMID 34032870]; valproic acid [PMID 29154799].
MEP1A is in a complex with RORA.